Relations of Homo sapiens NMRAL1 in Comparative Toxicogenomics Database, through Pathway Commons
This database curates links between chemicals and genes. Its gene-to-gene pairs are inferred by rule, often only because both genes are linked to the same chemical, so the cited papers may not show a direct effect.

NMRAL1 is affected by 2-palmitoylglycerol [PMID 37199045]; 3-methylcholanthrene [PMID 20348232]; Lactic Acid [PMID 30851411]; Niflumic acid; acrylamide [PMID 32763439]; aristolochic acid A [PMID 33212167]; atrazine [PMID 22378314]; bisphenol A [PMID 31601247]; carbamazepine [PMID 25979313]; cobalt dichloride [PMID 22941251]; copper(II) sulfate [PMID 19549813]; cyclosporin A [PMID 19770486, 25562108]; fulvestrant [PMID 31601247]; glycidyl methacrylate [PMID 36641056]; ivermectin [PMID 32959892]; methylmercury chloride [PMID 28001369]; sunitinib [PMID 31533062]; temozolomide [PMID 31758290]; triclosan; urethane [PMID 28818685]; valproic acid [PMID 17963808, 25979313].
NMRAL1 is in a complex with AHR.